Organism: multiple species (generic pathway)

Steps (the source gives no order; links and order are inferred where one step's product is used by another):

Step 1: Dissociation
Equation: Complex (GDP/G-Protein (i)/ GPCR (i)) + GTP -> GDP + GPCR (i) + Complex (GTP/G-Protein (i)) {active}
Location: cytosol
Where:
  Complex (GDP/G-Protein (i)/ GPCR (i)) = complex of G-Protein (i), GPCR (i), GDP
  G-Protein (i): family of Homo sapiens GNG5, GNG10, GNB1, GNG7, GNAI3, GNAI1, GNB5, GNG4, GNG8, GNG3, GNB4, GNG12, GNB3, GNG2, GNAO1, GNGT2, GNB2, GNAI2; Anopheles gambiae 1276580, AGAP005912, 1281667, 1276572, AGAP005911, AGAP005773; Arabidopsis thaliana GB1; Aspergillus nidulans FGSC A4 sfaD; Bos taurus GNG2, GNGT2, GNG8, GNG4, GNG5, GNB1, GNB3, GNG3, GNB2, GNG12, GNAI1, GNG10, GNB4, GNG7; Branchiostoma floridae LOC118415195, LOC118430472; Caenorhabditis elegans gpb-1, gpb-2, goa-1; Canis lupus familiaris LOC119877015, GNG3, GNB4, A0A8I3PWP4, GNB1, GNG8, GNAI2; Ciona intestinalis gi1; Cryptococcus deneoformans JEC21 CND03830; Danio rerio gnai1, gnb5b, gnai2b, gnb1b, gngt2a, gnaia, gng3, gng5, gnb1a, gnb4a, gng7, gnb5a, gnai2a, gnao1b, gnai3, gnb3b, gnb3a; Dictyostelium discoideum gpbA; Dictyostelium purpureum DICPUDRAFT_93216; Drosophila melanogaster Gbeta76C, Galphao, Gbeta13F, Gbeta5, Galphai; Gallus gallus GNB1, GNB4, RCJMB04_22c19, GNG5, GNAI1; Ixodes scapularis Gbeta13F; Macaca mulatta GNB3, GNB4, GNG7, GNG12, GNG5, GNB1, GNB5, GNG4, GNAI2, GNG2, GNAI3, GNAO1; Monodelphis domestica GNG10, A0A5F8GE23, GNB4, GNB3, GNB1, GNAI1, GNG4, GNG12, GNG8, GNG3; Mus musculus Gng5, Gng4, Gnai3, Gnb4, Gnb1, Gng7, Gnb5, Gng12, Gng10, Gnai2, Gng8, Gng3, Gnb2, Gnao1, Gngt2, Gng2, Gnai1, Gnb3; Neurospora crassa OR74A gnb-1; Ornithorhynchus anatinus GNB4, GNG7, GNG5, GNG4, GNB1, GNG2, GNAI1; Pan troglodytes GNAI2, GNG4, GNB2, GNG10, GNAO1, GNAI3, GNB3, GNB4, GNG12, GNG5, GNG3, GNB5; Rattus norvegicus Gng12, Gnai2, Gng3, Gnb2, Gnao1, Gng5, Gng7, Gnai3, Gnb1, Gnb3, Gng8; Saccharomyces cerevisiae S288C STE4; Schizosaccharomyces pombe 972h- git5; Sclerotinia sclerotiorum 1980 UF-70 SS1G_03482; Xenopus tropicalis gng2, gng7, gng3, gnai3
  GPCR (i): family of Homo sapiens OPRD1; Canis lupus familiaris OPRD1; Danio rerio oprd1a; Mus musculus Oprd1; Pan troglodytes OPRD1; Rattus norvegicus Oprd1
  Complex (GTP/G-Protein (i)) {active} = complex of G-Protein (i), GTP
Next: step 3

Step 2: Dissociation
Equation: GTP + Complex (GDP/G-Protein (s)/ GPCR (s)) -> GDP + Complex (GTP/G-Protein) {active} + GPCR (s)
Location: cytosol
Where:
  Complex (GDP/G-Protein (s)/ GPCR (s)) = complex of G-Protein (s), GPCR (s), GDP
  G-Protein (s): family of Homo sapiens GNG5, GNG10, GNB1, GNG7, GNB5, GNG4, GNG8, GNG3, GNB4, GNAL, GNG12, GNB3, GNG2, GNGT2, GNB2; Anopheles gambiae 1276580, AGAP005912, 1281667, 1277119, AGAP005911; Arabidopsis thaliana GB1; Aspergillus nidulans FGSC A4 sfaD; Bos taurus GNG2, GNGT2, GNG8, GNG4, GNG5, GNB1, GNB3, GNG3, GNB2, GNG12, GNG10, GNB4, GNG7; Branchiostoma floridae LOC118430472; Caenorhabditis elegans gpb-1, gpb-2, gsa-1; Canis lupus familiaris LOC119877015, GNG3, GNB4, A0A8I3PWP4, GNB1, GNG8; Cryptococcus deneoformans JEC21 CND03830; Danio rerio gnb5b, gnb1b, gngt2a, gng3, gng5, gnb1a, gnb4a, gnal, gng7, gnb5a, gnb3b, gnb3a; Dictyostelium discoideum gpbA; Dictyostelium purpureum DICPUDRAFT_93216; Drosophila melanogaster Gbeta76C, Gbeta13F, Galphas, Galphaf, Gbeta5; Gallus gallus GNB1, GNB4, RCJMB04_22c19, GNAL, GNG5; Ixodes scapularis Gbeta13F; Macaca mulatta GNB3, GNB4, GNG7, GNG12, GNG5, GNB1, LOC694289, GNB5, GNG4, GNG2; Monodelphis domestica GNG10, A0A5F8GE23, GNB4, GNB3, GNB1, A0A5F8HKY5, GNG4, GNG12, GNG8, GNG3, GNAL; Mus musculus Gng5, Gng4, Gnb4, Gnb1, Gng7, Gnb5, Gng12, Gng10, Gng8, Gng3, Gnb2, Gngt2, Gnas, Gng2, Gnb3, Gnal; Neurospora crassa OR74A gnb-1; Ornithorhynchus anatinus GNB4, GNG7, GNG5, GNG4, GNB1, GNG2; Pan troglodytes GNG4, GNB2, GNG10, GNB3, GNB4, GNG12, GNG5, GNG3, GNB5; Rattus norvegicus Gng12, Gng3, Gnb2, Gng5, Gng7, Gnb1, Gnb3, Gng8; Saccharomyces cerevisiae S288C STE4; Schizosaccharomyces pombe 972h- git5; Sclerotinia sclerotiorum 1980 UF-70 SS1G_03482; Xenopus tropicalis gng2, gng7, gng3
  GPCR (s): family of Homo sapiens OPRM1; Bos taurus OPRM1; Danio rerio oprm1; Monodelphis domestica OPRM1; Mus musculus Oprm1; Pan troglodytes OPRM1; Rattus norvegicus Oprm1
  Complex (GTP/G-Protein) {active} = complex of G-Protein (s), GTP
Next: step 3

Step 3: State transition
Equation: AC -> AC {active}
Location: cytosol
Catalysed by: Complex (GTP/G-Protein) {active}
Inhibitors (-): Complex (GTP/G-Protein (i)) {active}
Where:
  AC: family of Homo sapiens ADCY7, ADCY2; Bos taurus ADCY2, ADCY7; Macaca mulatta ADCY7, ADCY2; Monodelphis domestica ADCY2; Mus musculus Adcy2, Adcy7; Ornithorhynchus anatinus ADCY2; Pan troglodytes ADCY7; Rattus norvegicus Adcy7, Adcy2
Next: step 4

Step 4: State transition
Equation: ATP -> cAMP
Location: cytosol
Catalysed by: AC {active}
Next: step 5

Step 5: State transition
Equation: PKA -> PKA {active}
Location: cytosol
Catalysed by: cAMP
Where:
  PKA: family of Homo sapiens PRKACB, PRKAR2A, PRKAR2B, PRKACA, PRKACG, PRKX; Anopheles gambiae AGAP008039, AGAP004940, AGAP001384; Bos taurus PRKAR2A, PRKACB, PRKACA, PRKAR2B; Caenorhabditis elegans kin-1; Canis lupus familiaris PRKAR2A, PRKAR2B, PRKACA; Danio rerio prkacab, prkacbb, prkar2ab; Dictyostelium discoideum pkaC; Drosophila melanogaster Pka-R2, Pka-C1, Pka-C3; Leishmania major PKAC1, LMJF_35_4010, LMJF_35_3960; Macaca mulatta PRKACB, PRKACG, PRKX, PRKAR2A, PRKACA, PRKAR2B; Monodelphis domestica PRKACA; Mus musculus Prkacb, Prkx, Prkaca, Prkar2a, Prkar2b; Pan troglodytes PRKACA, PRKAR2A, PRKAR2B, PRKY, PRKACG, PRKACB; Rattus norvegicus Prkar2b, Prkx, Prkacb, Prkaca, Prkar2a
Next: step 6

Step 6: State transition
Equation: CREB -> CREB
Location: cytosol
Catalysed by: PKA {active}
Where:
  CREB: family of Homo sapiens PRKACB, PRKAR2A, PRKAR2B, PRKACA, PRKACG, PRKX; Anopheles gambiae AGAP008039, AGAP004940, AGAP001384; Bos taurus PRKAR2A, PRKACB, PRKACA, PRKAR2B; Caenorhabditis elegans kin-1; Canis lupus familiaris PRKAR2A, PRKAR2B, PRKACA; Danio rerio prkacab, prkacbb, prkar2ab; Dictyostelium discoideum pkaC; Drosophila melanogaster Pka-R2, Pka-C1, Pka-C3; Leishmania major PKAC1, LMJF_35_4010, LMJF_35_3960; Macaca mulatta PRKACB, PRKACG, PRKX, PRKAR2A, PRKACA, PRKAR2B; Monodelphis domestica PRKACA; Mus musculus Prkacb, Prkx, Prkaca, Prkar2a, Prkar2b; Pan troglodytes PRKACA, PRKAR2A, PRKAR2B, PRKY, PRKACG, PRKACB; Rattus norvegicus Prkar2b, Prkx, Prkacb, Prkaca, Prkar2a
Next: step 7

Step 7: Heterodimer association
Equation: CREB + preproenkephalin (DNA) -> Complex (CREB/Protoenkephalin)
Location: cytosol
Where:
  preproenkephalin (DNA): genes of PANTHER subfamilies PTHR11438:SF3, PTHR11438:SF4
  Complex (CREB/Protoenkephalin) = complex of preproenkephalin (DNA), CREB
Next: step 8

Step 8: Known transition omitted
Equation: Complex (CREB/Protoenkephalin) -> preproenkephalin mRNA
Location: cytosol
Next: step 9

Step 9: Known transition omitted
Equation: preproenkephalin mRNA -> Enkephalin
Location: cytosol
Where:
  Enkephalin: family of Homo sapiens PDYN, PENK; Bos taurus PDYN, PENK; Danio rerio penka, pdyn; Macaca mulatta PDYN; Mus musculus Penk, Pdyn; Pan troglodytes PENK, PDYN; Rattus norvegicus Penk, Pdyn; Xenopus tropicalis penk
Next: Pain relief Analgesia via binding to opioid receptor

Participating genes (33): ADCY2, ADCY7, CREB1, CREM, GNAI1, GNAI2, GNAI3, GNAL, GNAO1, GNB1, GNB2, GNB3, GNB4, GNB5, GNG10, GNG12, GNG2, GNG3, GNG4, GNG5, GNG7, GNG8, GNGT2, OPRD1, OPRM1, PDYN, PENK, PRKACA, PRKACB, PRKACG, PRKAR2A, PRKAR2B, PRKX

Name of the pathway: Enkephalin release
PANTHER Pathway P05913

Outcomes:
- Pain relief Analgesia via binding to opioid receptor: activated by: Enkephalin

No pathway definition
No pathway definition